# DNA-directed RNA polymerase II subunit RPB4 (gene POLR2D, UniProt O15514, HMDBP11921, locus 2q21); also called RNA polymerase II subunit B4, DNA-directed RNA polymerase II subunit D, RNA polymerase II 16 kDa subunit, RPB16

Organism: Homo sapiens
Specific function: DNA-dependent RNA polymerase catalyzes the transcription of DNA into RNA using the four ribonucleoside triphosphates as substrates. Component of RNA polymerase II which synthesizes mRNA precursors and many functional non-coding RNAs. Pol II is the central component of the basal RNA polymerase II transcription machinery. It is composed of mobile elements that move relative to each other. RPB4 is part of a subcomplex with RPB7 that binds to a pocket formed by RPB1, RPB2 and RPB6 at the base of the clamp element. The RBP4-RPB7 subcomplex seems to lock the clamp via RPB7 in the closed conformation thus preventing double stranded DNA to enter the active site cleft. The RPB4-RPB7 subcomplex binds single-stranded DNA and RNA (By similarity).

## Reactions
reaction R00435 (experimental data)
reaction R00441 (experimental data)
reaction R00442 (experimental data)
reaction R00443 (experimental data)

## Pathways
Epstein-Barr virus infection (map05169); Huntington disease (map05016); Purine metabolism (map00230); Pyrimidine metabolism (map00240); RNA polymerase (map03020)

## Associated metabolites
Adenosine triphosphate; Pyrophosphate; Guanosine triphosphate; Cytidine triphosphate; Uridine triphosphate

## Gene Ontology
Biological process: positive regulation of viral transcription; 7-methylguanosine mRNA capping; transcription-coupled nucleotide-excision repair; protein phosphorylation; mRNA splicing, via spliceosome; transcription elongation from RNA polymerase II promoter; transcription initiation from RNA polymerase II promoter; viral reproduction
Cellular component: DNA-directed RNA polymerase II, core complex
Molecular function: DNA-directed RNA polymerase activity; nucleotide binding